TBL1Y: pathway-derived functional interactions
Reactome functional interaction network. Organism: Homo sapiens.

- TBL1Y is functionally linked, without direction, to [same complex, shared input] APC, APC2, AXIN1, CTNNB1, PPP2CB, PPP2R5A, PPP2R5B, PPP2R5C, PPP2R5D, PPP2R5E.